Hexafluorenium bromide (USAN)
KEGG drug D04435
Also called: Hexafluronium bromide (INN); Mylaxen (TN)

[Properties]
* Formula: C36H42N2. 2Br
* Exact mass: 660.1715
* Mol weight: 662.54

[Efficacy]
* Skeletal muscle relaxant

[Targets]
* BCHE

[Class]
* Musculo-skeletal system agent
* DG02029  Muscle relaxant
* DG01696  Peripherally-acting muscle relaxant
* DG03117  Nondepolarizing neuromuscular blocking agent
* DG01742  Quaternary ammonium compound type muscle relaxant

[Classification]
* Anatomical Therapeutic Chemical (ATC) classification > M MUSCULO-SKELETAL SYSTEM > M03 MUSCLE RELAXANTS > M03A MUSCLE RELAXANTS, PERIPHERALLY ACTING AGENTS > M03AC Other quaternary ammonium compounds > M03AC05 Hexafluronium
* Drug groups > Musculo-skeletal system agent > DG02029  Muscle relaxant > DG01696  Peripherally-acting muscle relaxant > DG03117  Nondepolarizing neuromuscular blocking agent
* Drug groups > Musculo-skeletal system agent > DG01742  Quaternary ammonium compound type muscle relaxant
* Target-based classification of drugs > Enzymes > Hydrolases (EC3) > Carboxylic-ester hydrolases > BCHE

[Comment]
* Synergist (succinylcholine)
* ATC code: M03AC05

[Cross-references]
* CAS: 317-52-2
* PubChem: 47206305
* LigandBox: D04435
* NIKKAJI: J489.795A
